Reaction: acetoacetyl-CoA (MNXM1103802) + acetyl-CoA (MNXM1104266) + H2O (WATER) = (3S)-3-hydroxy-3-methylglutaryl-CoA (MNXM1104235) + H(+) (MNXM1) + CoA (MNXM727276)
Mass and charge balanced.
Compounds:
- acetoacetyl-CoA (MNXM1103802; chebi:57286), C25H36N7O18P3S, charge -4, SMILES CC(=O)CC(=O)SCCNC(=O)CCNC(=O)[C@H](O)C(C)(C)COP(=O)([O-])OP(=O)([O-])OC[C@H]1O[C@@H](N2C=NC3=C2N=CN=C3N)[C@H](O)[C@@H]1OP(=O)([O-])[O-]
- acetyl-CoA (MNXM1104266; chebi:57288), C23H34N7O17P3S, charge -4, SMILES CC(=O)SCCNC(=O)CCNC(=O)[C@H](O)C(C)(C)COP(=O)([O-])OP(=O)([O-])OC[C@H]1O[C@@H](N2C=NC3=C2N=CN=C3N)[C@H](O)[C@@H]1OP(=O)([O-])[O-]
- H2O (WATER; mnx:WATER), H2O, charge 0, SMILES [H]O[H]
- (3S)-3-hydroxy-3-methylglutaryl-CoA (MNXM1104235; chebi:43074), C27H39N7O20P3S, charge -5, SMILES CC(C)(COP(=O)([O-])OP(=O)([O-])OC[C@H]1O[C@@H](N2C=NC3=C2N=CN=C3N)[C@H](O)[C@@H]1OP(=O)([O-])[O-])[C@@H](O)C(=O)NCCC(=O)NCCSC(=O)C[C@@](C)(O)CC(=O)[O-]
- H(+) (MNXM1; mnx:PROTON), H, charge 1, SMILES [H+]
- CoA (MNXM727276; chebi:57287), C21H32N7O16P3S, charge -4, SMILES CC(C)(COP(=O)([O-])OP(=O)([O-])OC[C@H]1O[C@@H](N2C=NC3=C2N=CN=C3N)[C@H](O)[C@@H]1OP(=O)([O-])[O-])[C@@H](O)C(=O)NCCC(=O)NCCS

The same reaction in each source database:
- BiGG: Acetoacetyl-CoA + Acetyl-CoA + H2O H2O = Coenzyme A + H+ + Hydroxymethylglutaryl CoA C27H39N7O20P3S
- BiGG: Coenzyme A + Hydroxymethylglutaryl CoA C27H39N7O20P3S = Acetoacetyl-CoA + Acetyl-CoA + H2O H2O
- BiGG: Acetyl-CoA + H2O H2O + Acetoacetyl-CoA = Coenzyme A + H+ + Hydroxymethylglutaryl CoA C27H39N7O20P3S
- KEGG: (S)-3-Hydroxy-3-methylglutaryl-CoA + CoA <=> Acetyl-CoA + H2O + Acetoacetyl-CoA
- MetaCyc: acetyl-CoA + H2O + acetoacetyl-CoA => (S)-3-hydroxy-3-methylglutaryl-CoA + coenzyme A + H+
- Rhea: acetoacetyl-CoA + acetyl-CoA + H2O = (3S)-3-hydroxy-3-methylglutaryl-CoA + CoA + H(+)
- SABIO-RK: Coenzyme A + 3-Hydroxy-3-methylglutaryl-CoA = H2O + Acetyl-CoA + Acetoacetyl-CoA
- ModelSEED: CoA + H+ + HMG-CoA = H2O + Acetyl-CoA + Acetoacetyl-CoA
- VMH: h + Coenzyme A + Hydroxymethylglutaryl-CoA => Water + Acetyl-CoA + Acetoacetyl-CoA
- VMH: Water + Acetyl-CoA + Acetoacetyl-CoA => h + Coenzyme A + Hydroxymethylglutaryl-CoA
- VMH: h + Coenzyme A + Hydroxymethylglutaryl-CoA => Acetyl-CoA + Acetoacetyl-CoA + Water

Names: Hydroxymethylglutaryl CoA synthase; Hydroxymethylglutaryl CoA synthase mitochondrial; Hydroxymethylglutaryl-coa synthase; (S)-3-Hydroxy-3-methylglutaryl-CoA acetoacetyl-CoA-lyase (CoA-acetylating) Synthesis and degradation of ketone bodies / Valine, leucine and isoleucine degradation / Butanoate metabolism; acetyl-CoA:acetoacetyl-CoA C-acetyltransferase (thioester-hydrolysing, carboxymethyl-forming); (CoA-acetylating); (S)-3-Hydroxy-3-methylglutaryl-CoA acetoacetyl-CoA-lyase; (S)-3-hydroxy-3-methylglutaryl-CoA acetoacetyl-CoA-lyase (CoA-acetylating); 3-hydroxy-3-methylglutaryl CoA synthetase; 3-hydroxy-3-methylglutaryl coenzyme A synthase; 3-hydroxy-3-methylglutaryl coenzyme A synthetase; 3-hydroxy-3-methylglutaryl-CoA synthase; 3-hydroxy-3-methylglutaryl-coenzyme A synthase; HMG-CoA synthase; Hydroxymethylglutaryl CoA synthase (ir); R01978; acetoacetyl coenzyme A transacetase; beta-hydroxy-beta-methylglutaryl-CoA synthase; hydroxymethylglutaryl coenzyme A synthase; hydroxymethylglutaryl coenzyme A-condensing enzyme; hydroxymethylglutaryl-CoA synthase; Hydroxymethylglutaryl CoA synthase, mitochondrial; HMGCOASm
EC numbers: 2.3.3.10 (hydroxymethylglutaryl-CoA synthase); 4.1.3.5 (Transferred entry: 2.3.3.10)
Source identifiers: BiGG HMGCOAS, BiGG HMGCOASm, BiGG MHGS, BiGG r0463, KEGG R01978, MetaCyc HYDROXYMETHYLGLUTARYL-COA-SYNTHASE-RXN, Rhea 10188, SABIO-RK 2021, ModelSEED rxn01454, ModelSEED rxn30395, VMH HMGCOAS, VMH HMGCOASi, VMH HMGCOASim, VMH r0463
MetaNetX MNXR145223
